Ortholog: sex-peptide gene family protein
KEGG ortholog K26205
Symbol: SP, Dup99B

[Genes in model organisms]
  Drosophila melanogaster (fruit fly): SP, Dup99B
